MNXR194654: reaction in the MetaNetX namespace

Reaction: mycophenolyl-CoA (MNXM1128727) + H2O (WATER) = H(+) (MNXM1) + CoA (MNXM727276) + mycophenolate (MNXM740028)
Mass and charge balanced.

The same reaction in each source database:
- Rhea 66704: mycophenolyl-CoA + H2O = mycophenolate + CoA + H(+)
